MNXR121121: reaction in the MetaNetX namespace

Reaction: aldehydo-D-mannose + phosphate = alpha-D-mannose 1-phosphate + H2O
Mass and charge balanced.
EC numbers: 3.1.3

The same reaction in each source database:
- MetaCyc RXN-17725: alpha-D-mannose 1-phosphate + H2O => D-mannose + phosphate
- ModelSEED rxn46937: H2O + D-Mannose1-phosphate = Phosphate + MANNOSE
